Organism: Homo sapiens

Complexes listed under this subunit:
1. [this subunit] x2 [PDB; PDB:4rcw]

Subunit: SLITRK1